AMP biosynthesis via de novo pathway in Mycobacterium leprae (strain Br4923)

Class: Purine metabolism

Sub-pathway: AMP from IMP
Step 1 of 2: Adenylosuccinate synthetase, gene purA (MLBr00280), UniProt B8ZU80, EC 6.3.4.4
  IMP + L-aspartate + GTP = N(6)-(1,2-dicarboxyethyl)-AMP + GDP + phosphate + 2 H(+) [RHEA:15753]
  Cofactors: Mg(2+)
  Location: Cytoplasm
  Function: Plays an important role in the de novo pathway of purine nucleotide biosynthesis. Catalyzes the first committed step in the biosynthesis of AMP from IMP.
  Evidence for the pathway: by sequence model
